NPC1, non-specific phospholipase C1 (Arabidopsis thaliana)

Lipid-related gene in the LIPID MAPS Proteome Database (LMP010678). Gene ID 837234. UniProt Q8L7Y9.

Synonyms: F10K1.6; F10K1_6; non-specific phospholipase C1; NPC1
Alternate names: non-specific phospholipase C1
EC Number: 3.1.-.-
Induction: Not induced by inorganic phosphate deprivation.
Similarity: Belongs to the bacterial phospholipase C family. {ECO:0000305}.
Subcellular Location: Secreted {ECO:0000305}.
Tissue Specificity: Expressed in roots, leaves, stems, flowers and siliques. {ECO:0000269 PubMed:20507939}.
KEGG pathways: Ether lipid metabolism; Glycerophospholipid metabolism; Inositol phosphate metabolism; Metabolic pathways
GO function: hydrolase activity, acting on ester bonds (IEA)
GO component: extracellular region (IEA)
Domains: Phosphoesterase